EC 6.4.1.3: propionyl-CoA carboxylase (BRENDA) (part 3 of 3)
Reaction: ATP + propanoyl-CoA + HCO3- + H+ = ADP + phosphate + (S)-methylmalonyl-CoA

Protein in Streptomyces hygroscopicus: studied in [Jung 2011]
Substrates and products in Streptomyces hygroscopicus: propionyl-CoA + CO2 -> (2S)-methylmalonyl-CoA [Jung 2011]
Function in Streptomyces hygroscopicus: physiological function (the PCC pathway is the dominant route for the supply of methylmalonyl-CoA for rapamycin production in Streptomyces hygroscopicus UV2-2 strain) [Jung 2011]
Cloning in Streptomyces hygroscopicus: introduced into Streptomyces hygroscopicus UV2-2 strain by conjugation from Escherichia coli ET12567/pUZ8002 [Jung 2011]
Names used in Streptomyces hygroscopicus: PCC [Jung 2011]; Propionyl-CoA carboxylase [Jung 2011]

Protein in Daucus carota: studied in [Wurtele 1990]
Substrates and products in Daucus carota: ATP + propanoyl-CoA + HCO3- -> ADP + phosphate + methylmalonyl-CoA [Wurtele 1990]
Source tissue in Daucus carota: embryo (somatic) [Wurtele 1990]; leaf [Wurtele 1990]
pH optimum in Daucus carota: 7.5-8.3 [Wurtele 1990]

Protein in Chloroflexus aurantiacus OK-70-fl / DSM 636: studied in [Hugler 2003, Menendez 1999]
Natural substrates and products in Chloroflexus aurantiacus OK-70-fl / DSM 636: ATP + propanoyl-CoA + HCO3- -> ADP + phosphate + (S)-methylmalonyl-CoA (CO2 fixation during autotrophic growth, 3 -hydroxypropionate cycle) [Hugler 2003]; ATP + propanoyl-CoA + HCO3- -> ADP + phosphate + (S)-methylmalonyl-CoA (CO2 fixation during autotrophic growth, enzyme of the 3-hydroxypropionate cycle) [Menendez 1999]
Substrates and products in Chloroflexus aurantiacus OK-70-fl / DSM 636: ATP + acetyl-CoA + HCO3- -> ADP + phosphate + malonyl-CoA (EC 6.4.1.2 activity) [Hugler 2003]; ATP + propanoyl-CoA + HCO3- -> ADP + phosphate + (S)-methylmalonyl-CoA [Hugler 2003, Menendez 1999]

Protein in Acidianus infernus: studied in [Menendez 1999]
Natural substrates and products in Acidianus infernus: ATP + propanoyl-CoA + HCO3- -> ADP + phosphate + (S)-methylmalonyl-CoA (CO2 fixation during autotrophic growth, enzyme of the 3-hydroxypropionate cycle) [Menendez 1999]
Substrates and products in Acidianus infernus: ATP + propanoyl-CoA + HCO3- -> ADP + phosphate + (S)-methylmalonyl-CoA [Menendez 1999]
Cofactors in Acidianus infernus: biotin (bound to enzyme) [Menendez 1999]
Metals and ions in Acidianus infernus: Mg2+ (required) [Menendez 1999]

Protein in Clonorchis sinensis: studied in [Lee 2012]
Molecular weight in Clonorchis sinensis: 63400 Da (SDS-PAGE) [Lee 2012]
Cloning in Clonorchis sinensis: expressed in Escherichia coli as a His-tagged fusion protein. Recombinant PCC, including the His tag are produced and are confirmed to react with clonorchiasis patient sera [Lee 2012]
Names used in Clonorchis sinensis: PCC [Lee 2012]; Propionyl-CoA carboxylase [Lee 2012]

Protein in Haloferax mediterranei: pccA (I3R7G3) (and I3R7F1 and I3R7F2 I3R7G3: biotin carboxylase subunit (PccA), I3R7F1: carboxyltransferase component (PccB), I3R7F2: essential small subunit PccX) [Hou 2015]
Function in Haloferax mediterranei: malfunction gene knockout/complementation demonstrates that the enzyme consists of a fusion protein of a biotin carboxylase and a biotin-carboxyl carrier protein (PccA, HFX_2490), a carboxyltransferase component (PccB, HFX_2478), and an essential small subunit (PccX, HFX_2479). Knockout of pccBX leads to an inability to utilize propionate and a higher intracellular propionyl-CoA level, indicating that the enzyme is indispensable for propionyl-CoA utilization. the pccBX-deleted strain displays multiple phenotypic changes, including retarded cell growth, decreased glucose consumption, impaired PHBV biosynthesis, and wrinkled cells. Genome-wide microarray analysis shows that many genes for glycolysis, pyruvate oxidation, PHBV accumulation, electron transport, and stress responses are affected in the pccBX-deleted strain [Hou 2015]; metabolism the enzyme is indispensability for propionyl-CoA assimilation und the global metabolism of Haloferax mediterranei Haloferax mediterranei [Hou 2015]
Subunits in Haloferax mediterranei: More the enzyme consists of a fusion protein of a biotin carboxylase and a biotin-carboxyl carrier protein (PccA, HFX_2490), a carboxyltransferase component (PccB, HFX_2478), and an essential small subunit (PccX, HFX_2479) [Hou 2015]
Names used in Haloferax mediterranei: PCC [Hou 2015]

Protein in Caenorhabditis elegans: pcca-1 (Q19842), pccb-1 (Q20676) (Q19842 i.e. subunit PccA-1, Q20676 i.e. subunit PccB-1) [Chapman 2017]
Function in Caenorhabditis elegans: physiological function (animal lifespan is significantly reduced relative to wild-type worms in mutant strains lacking either subunit PccA or PccB. Mitochondrial oxidative phosphorylation capacity and efficiency of isolated mitochondria are also significantly reduced in both mutant strains. In vivo quantitation of mitochondrial physiology is normal in PccB-1 mutants, but PccA-1 deletion mutants have significantly increased mitochondrial matrix oxidant burden as well as significantly decreased mitochondrial membrane potential and mitochondrial content. Both deletion strains have decreased accumulation of malate, isotopic enrichment in citrate, and increased lactate accumulation) [Chapman 2017]
Localisation in Caenorhabditis elegans: mitochondrion [Chapman 2017]
Names used in Caenorhabditis elegans: PccA-1 [Chapman 2017]; PccB-1 [Chapman 2017]

Protein in Agrobacterium tumefaciens: IAM13299 [Dunn 2004]
Substrates and products in Agrobacterium tumefaciens: ATP + propanoyl-CoA + HCO3- -> ADP + phosphate + (S)-methylmalonyl-CoA [Dunn 2004]
Specific activity in Agrobacterium tumefaciens: 0.00186 µmol/min/mg (cell culture) [Dunn 2004]
Names used in Agrobacterium tumefaciens: PCC [Dunn 2004]

Protein in Azorhizobium caulinodans: ORS571 [Dunn 2004]
Substrates and products in Azorhizobium caulinodans: ATP + propanoyl-CoA + HCO3- -> ADP + phosphate + (S)-methylmalonyl-CoA [Dunn 2004]
Specific activity in Azorhizobium caulinodans: 0.01177 µmol/min/mg (cell culture) [Dunn 2004]
Names used in Azorhizobium caulinodans: PCC [Dunn 2004]

Protein in Bradyrhizobium japonicum: USDA110 [Dunn 2004]
Substrates and products in Bradyrhizobium japonicum: ATP + propanoyl-CoA + HCO3- -> ADP + phosphate + (S)-methylmalonyl-CoA [Dunn 2004]
Specific activity in Bradyrhizobium japonicum: 0.0248 µmol/min/mg (cell culture) [Dunn 2004]
Names used in Bradyrhizobium japonicum: PCC [Dunn 2004]

Protein in Mesorhizobium huakuii: CCBAU2609 [Dunn 2004]
Substrates and products in Mesorhizobium huakuii: ATP + propanoyl-CoA + HCO3- -> ADP + phosphate + (S)-methylmalonyl-CoA [Dunn 2004]
Specific activity in Mesorhizobium huakuii: 0.00483 µmol/min/mg (cell culture) [Dunn 2004]
Names used in Mesorhizobium huakuii: PCC [Dunn 2004]

Protein in Mesorhizobium loti: NZP2037 [Dunn 2004]
Substrates and products in Mesorhizobium loti: ATP + propanoyl-CoA + HCO3- -> ADP + phosphate + (S)-methylmalonyl-CoA [Dunn 2004]
Specific activity in Mesorhizobium loti: 0.00199 µmol/min/mg (cell culture) [Dunn 2004]
Names used in Mesorhizobium loti: PCC [Dunn 2004]

Protein in Rhizobium leguminosarum bv. viciae: MNF300 [Dunn 2004]
Substrates and products in Rhizobium leguminosarum bv. viciae: ATP + propanoyl-CoA + HCO3- -> ADP + phosphate + (S)-methylmalonyl-CoA [Dunn 2004]
Specific activity in Rhizobium leguminosarum bv. viciae: 0.00459 µmol/min/mg (cell culture) [Dunn 2004]
Names used in Rhizobium leguminosarum bv. viciae: PCC [Dunn 2004]

Protein in Rhizobium tropici: studied in [Dunn 2004]
Substrates and products in Rhizobium tropici: ATP + propanoyl-CoA + HCO3- -> ADP + phosphate + (S)-methylmalonyl-CoA [Dunn 2004]
Specific activity in Rhizobium tropici: 0.00535 µmol/min/mg (cell culture) [Dunn 2004]
Names used in Rhizobium tropici: PCC [Dunn 2004]

Protein in Sinorhizobium fredii: USDA205 [Dunn 2004]
Substrates and products in Sinorhizobium fredii: ATP + propanoyl-CoA + HCO3- -> ADP + phosphate + (S)-methylmalonyl-CoA [Dunn 2004]
Specific activity in Sinorhizobium fredii: 0.00442 µmol/min/mg (cell culture) [Dunn 2004]
Names used in Sinorhizobium fredii: PCC [Dunn 2004]

Protein in Sinorhizobium meliloti: Rm1021 [Dunn 2004]
Substrates and products in Sinorhizobium meliloti: ATP + propanoyl-CoA + HCO3- -> ADP + phosphate + (S)-methylmalonyl-CoA [Dunn 2004]
Specific activity in Sinorhizobium meliloti: 0.00673 µmol/min/mg (cell culture) [Dunn 2004]
Names used in Sinorhizobium meliloti: PCC [Dunn 2004]

Protein in Pseudomonas citronellolis: propionate- or valine-grown [Hector 1976]
Substrates and products in Pseudomonas citronellolis: ATP + propanoyl-CoA + HCO3- -> ADP + phosphate + methylmalonyl-CoA [Hector 1976]
Inhibitors (-) in Pseudomonas citronellolis: (NH4)2SO4 [Hector 1976]

Protein in Brassica napus: studied in [Wurtele 1990]
Substrates and products in Brassica napus: ATP + propanoyl-CoA + HCO3- -> ADP + phosphate + methylmalonyl-CoA [Wurtele 1990]
Source tissue in Brassica napus: seed (developing) [Wurtele 1990]

Protein in Zea mays: studied in [Wurtele 1990]
Substrates and products in Zea mays: ATP + propanoyl-CoA + HCO3- -> ADP + phosphate + methylmalonyl-CoA [Wurtele 1990]
Source tissue in Zea mays: leaf [Wurtele 1990]

Protein in Streptomyces coelicolor A3(2): A3(2) [Bramwell 1996, Mo 2009]
Substrates and products in Streptomyces coelicolor A3(2): ATP + propanoyl-CoA + HCO3- -> ADP + phosphate + methylmalonyl-CoA [Bramwell 1996]; propionyl-CoA + CO2 -> (2S)-methylmalonyl-CoA [Mo 2009]

Protein in Acidianus infernus So4a / DSM 3191 / Sulfuracidifex metallicus Kra23 / DSM 6482: studied in [Menendez 1999]
Natural substrates and products in Acidianus infernus So4a / DSM 3191 / Sulfuracidifex metallicus Kra23 / DSM 6482: ATP + propanoyl-CoA + HCO3- -> ADP + phosphate + (S)-methylmalonyl-CoA (CO2 fixation during autotrophic growth, enzyme of the 3-hydroxypropionate cycle) [Menendez 1999]
Substrates and products in Acidianus infernus So4a / DSM 3191 / Sulfuracidifex metallicus Kra23 / DSM 6482: ATP + propanoyl-CoA + HCO3- -> ADP + phosphate + (S)-methylmalonyl-CoA [Menendez 1999]

Protein in Agrobacterium tumefaciens IAM13299: IAM13299 [Dunn 2004]
Substrates and products in Agrobacterium tumefaciens IAM13299: ATP + propanoyl-CoA + HCO3- -> ADP + phosphate + (S)-methylmalonyl-CoA [Dunn 2004]

Protein in Azorhizobium caulinodans ORS 571: ORS571 [Dunn 2004]
Substrates and products in Azorhizobium caulinodans ORS 571: ATP + propanoyl-CoA + HCO3- -> ADP + phosphate + (S)-methylmalonyl-CoA [Dunn 2004]

Protein in Bradyrhizobium japonicum USDA 110: USDA110 [Dunn 2004]
Substrates and products in Bradyrhizobium japonicum USDA 110: ATP + propanoyl-CoA + HCO3- -> ADP + phosphate + (S)-methylmalonyl-CoA [Dunn 2004]

Protein in Mesorhizobium huakuii CCBAU2609: CCBAU2609 [Dunn 2004]
Substrates and products in Mesorhizobium huakuii CCBAU2609: ATP + propanoyl-CoA + HCO3- -> ADP + phosphate + (S)-methylmalonyl-CoA [Dunn 2004]

Protein in Mesorhizobium loti NZP2037: NZP2037 [Dunn 2004]
Substrates and products in Mesorhizobium loti NZP2037: ATP + propanoyl-CoA + HCO3- -> ADP + phosphate + (S)-methylmalonyl-CoA [Dunn 2004]

Protein in Rhizobium leguminosarum bv. viciae MNF300: MNF300 [Dunn 2004]
Substrates and products in Rhizobium leguminosarum bv. viciae MNF300: ATP + propanoyl-CoA + HCO3- -> ADP + phosphate + (S)-methylmalonyl-CoA [Dunn 2004]

Protein in Sinorhizobium fredii USDA205: USDA205 [Dunn 2004]
Substrates and products in Sinorhizobium fredii USDA205: ATP + propanoyl-CoA + HCO3- -> ADP + phosphate + (S)-methylmalonyl-CoA [Dunn 2004]

Protein in Sinorhizobium meliloti Rm1021: Rm1021 [Dunn 2004]
Substrates and products in Sinorhizobium meliloti Rm1021: ATP + propanoyl-CoA + HCO3- -> ADP + phosphate + (S)-methylmalonyl-CoA [Dunn 2004]

Substrates and products in Rhizobium etli 12-53: ATP + butyryl-CoA + HCO3- -> ADP + phosphate + ? [Dunn 2004]; ATP + propanoyl-CoA + HCO3- -> ADP + phosphate + (S)-methylmalonyl-CoA [Dunn 2004]

Protein in Streptomyces hygroscopicus ATCC 29253: studied in [Jung 2011]
Substrates and products in Streptomyces hygroscopicus ATCC 29253: propionyl-CoA + CO2 -> (2S)-methylmalonyl-CoA [Jung 2011]

References:
[Hector 1976] Hector, M.L.; fall, R.R. Multiple acyl-coenzyme A carboxylases in Pseudomonas citronellolis (1976), Biochemistry, 15, 3465-3472.
[Wurtele 1990] Wurtele, E.S.; Nikolau, B.J. Plants contain multiple biotin enzymes: discovery of 3-methylcrotonyl-CoA carboxylase, propionyl-CoA carboxylase and pyruvate carboxylase in the plant kingdom (1990), Arch. Biochem. Biophys., 278, 179-186.
[Bramwell 1996] Bramwell, H.; Hunter, I.S.; Coggins, J.R.; Nimmo, H.G. Propionyl-CoA carboxylase from Streptomyces coelicolor A3(2): cloning of the gene encoding the biotin-containing subunit (1996), Microbiology, 142, 649-655.
[Hugler 2003] Hugler, M.; Krieger, R.S.; Jahn, M.; Fuchs, G. Characterization of acetyl-CoA/propionyl-CoA carboxylase in Metallosphaera sedula. Carboxylating enzyme in the 3-hydroxypropionate cycle for autotrophic carbon fixation (2003), Eur. J. Biochem., 270, 736-744.
[Menendez 1999] Menendez, C.; Bauer, Z.; Huber, H.; Gad'on, N.; Stetter, K.O.; Fuchs, G. Presence of acetyl coenzyme A (CoA) carboxylase and propionyl-CoA carboxylase in autotrophic Crenarchaeota and indication for operation of a 3-hydroxypropionate cycle in autotrophic carbon fixation (1999), J. Bacteriol., 181, 1088-1098.
[Dunn 2004] Dunn, M.F.; Araiza, G.; Mora, J. Biochemical characterization of a Rhizobium etli monovalent cation-stimulated acyl-coenzyme A carboxylase with a high substrate specificity constant for propionyl-coenzyme A (2004), Microbiology, 150, 399-406.
[Mo 2009] Mo, S.; Ban, Y.H.; Park, J.W.; Yoo, Y.J.; Yoon, Y.J. Enhanced FK506 production in Streptomyces clavuligerus CKD1119 by engineering the supply of methylmalonyl-CoA precursor (2009), J. Ind. Microbiol. Biotechnol., 36, 1473-1482.
[Jung 2011] Jung, W.S.; Yoo, Y.J.; Park, J.W.; Park, S.R.; Han, A.R.; Ban, Y.H.; Kim, E.J.; Kim, E.; Yoon, Y.J. A combined approach of classical mutagenesis and rational metabolic engineering improves rapamycin biosynthesis and provides insights into methylmalonyl-CoA precursor supply pathway in Streptomyces hygroscopicus ATCC 29253 (2011), Appl. Microbiol. Biotechnol., 91, 1389-1397.
[Lee 2012] Lee, M.R.; Kim, Y.J.; Kim, D.W.; Yoo, W.G.; Cho, S.H.; Hwang, K.Y.; Ju, J.W.; Lee, W.J. The identification of antigenic proteins: 14-3-3 protein and propionyl-CoA carboxylase in Clonorchis sinensis (2012), Mol. Biochem. Parasitol., 182, 1-6.
[Hou 2015] Hou, J.; Xiang, H.; Han, J. Propionyl-CoA carboxylase in Haloferax mediterranei: indispensability for propionyl-CoA assimilation and impacts on global metabolism (2015), Appl. Environ. Microbiol., 81, 794-804.
[Chapman 2017] Chapman, K.; Ostrovsky, J.; Rao, M.; Dingley, S.; Polyak, E.; Yudkoff, M.; Xiao, R.; Bennett, M.; Falk, M. Propionyl-CoA carboxylase pcca-1 and pccb-1 gene deletions in Caenorhabditis elegans globally impair mitochondrial energy metabolism (2017), J. Inherit. Metab. Dis., 41, 157-168 .